Shiga Toxin 1
Canis lupus familiaris, Comparative Toxicogenomics Database, MeSH D022622

Effects on cell and tissue processes:
- Cyclosporine inhibits the reaction [Shiga Toxin 1 results in increased positive regulation of cell death], in Madin Darby Canine Kidney Cells (PMID 14662772)
- Ketoconazole inhibits the reaction [Shiga Toxin 1 results in increased positive regulation of cell death], in Madin Darby Canine Kidney Cells (PMID 14662772)
- Shiga Toxin 1 results in increased positive regulation of cell death, in Madin Darby Canine Kidney Cells (PMID 14662772)
